Pathway figure: Schematic diagram of the molecular mechanisms by which Bmal1 acts with glycolytic pathway to regulate macrophage polarization in a chronic binge alcohol-induced ALD mouse model
Paper: Bmal1 Regulates Macrophage Polarize Through Glycolytic Pathway in Alcoholic Liver Disease. Yiwen Zhou, et al. Front Pharmacol. 2021;12:640521. PMC8006279, F7
Possible Homo sapiens genes, matched automatically to the figure's text: S100A9, ABCD1

Caption: A schematic diagram of the molecular mechanisms by which Bmal1 acts with glycolytic pathway to regulate macrophage polarization in a chronic binge alcohol-induced ALD mouse model. The down-regulation of Bmal1 expression after EtOH treatment can induce the transformation of macrophages into M1-type by interacting with glycolytic pathway. However, the interaction between Bmal1 and glycolysis is linked by S100A9 protein. In brief, this crosstalk mechanism offers a possible interpretation for the inflammatory response causing by liver macrophage polarization induced by ethanol in vitro.
